spatzle-processing enzyme
KEGG ortholog K20672
Symbol: SPE
EC: 3.4.21.-

[Pathways]
* Toll and Imd signaling pathway (map04624)

[Genes in model organisms]
* Drosophila melanogaster (fruit fly): SPE
